References for The Na+ Ionopohore, ETH2120 (ETH2120) Family (TC 2.B.147)

Imkamp, F. and V. Müller. (2002). Chemiosmotic energy conservation with Na+ as the coupling ion during hydrogen-dependent caffeate reduction by Acetobacterium woodii. J. Bacteriol. 184: 1947-1951.